MNXR143895: reaction in the MetaNetX namespace

Reaction: UDP + 3,6,7,2',4'-pentamethylquercetagetin 3'-O-beta-D-glucoside + H(+) = 3,6,7,2',4'-pentamethylquercetagetin + UDP-alpha-D-glucose
Mass and charge balanced.
EC numbers: 2.4.1

The same reaction in each source database:
- MetaCyc RXN-13878: UDP-alpha-D-glucose + 3,6,7,2',4'-pentamethylquercetagetin => 3,6,7,2',4'-pentamethylquercetagetin 3'-O-beta-D-glucoside + UDP + H+
- ModelSEED rxn42985: UDP-glucose + 3,6,7,2',4'-pentamethylquercetagetin = UDP + 3,6,7,2',4'-pentamethylquercetagetin 3'-O-beta-D-glucoside
